Organism: Roseobacter denitrificans (strain ATCC 33942 / OCh 114) (Erythrobacter sp. (strain OCh 114)) (Roseobacter denitrificans)

Sub-pathway: GMP from XMP (L-Gln route)
Step 1 of 1: GMP synthase [glutamine-hydrolyzing], gene guaA (RD1_2778), UniProt Q165N4, EC 6.3.5.2
  XMP + L-glutamine + ATP + H2O = GMP + L-glutamate + AMP + diphosphate + 2 H(+) [RHEA:11680]
  Function: Catalyzes the synthesis of GMP from XMP.
  Evidence for the pathway: by sequence model

Pathway: GMP biosynthesis (purine metabolism) in Roseobacter denitrificans (strain ATCC 33942 / OCh 114) (Erythrobacter sp. (strain OCh 114)) (Roseobacter denitrificans).
